MNXR124036: Exchange of hypotaurine

Reaction: hypotaurine (MNXM726) [side 1] = hypotaurine (MNXM726) [side 2]
Mass and charge balanced. Transport between compartments.
Compounds:
- hypotaurine (MNXM726; chebi:57853), C2H7NO2S, charge 0, SMILES [NH3+]CCS(=O)[O-]

The same reaction in each source database:
- BiGG EX_hyptaur_e (Exchange of hypotaurine): Hypotaurine; 2-Aminoethanesulfinic acid [model boundary] = Hypotaurine; 2-Aminoethanesulfinic acid [extracellular]
- MetaCyc TRANS-RXN0-509: hypotaurine [outside] => hypotaurine [inside]
- ModelSEED rxn47431: Hypotaurine [outside] = Hypotaurine [inside]
